Organism: Mus musculus

Receptors in cell-cell communication lists:
- Cav1 (Caveolin-1): listed by Cain 2020, LIANA mouse consensus, Skelly 2018

Ligand: Bst1
Protein name: ADP-ribosyl cyclase/cyclic ADP-ribose hydrolase 2